Biosynthesis of nigericin in Streptomyces violaceusniger

Organism: Streptomyces violaceusniger (NCBI taxon 68280)
Biosynthetic class: PKS, Type I
Locus: DQ354110.1, positions 1-95698. Evidence linking the locus to the compound: Knock-out studies [doi:10.1016/j.chembiol.2007.05.011]
Annotation: completeness complete, quality questionable.

Compounds
- nigericin: C40H68O11, 724.4762 Da; SMILES [H][C@](C)(C(O)=O)[C@]1([H])O[C@@H](C[C@@H]2C[C@@H](OC)[C@@H](C)[C@@]3(O[C@@](C)(C[C@H]3C)[C@@]3([H])CC[C@](C)(O3)[C@]3([H])O[C@]([H])(C[C@@H]3C)[C@@]3([H])O[C@@](O)(CO)[C@H](C)C[C@@H]3C)O2)CC[C@@H]1C; bioactivity: Cytotoxicity; structure evidence: NMR [doi:10.7164/antibiotics.41.916]; database ids npatlas:NPA01792, pubchem:34230, npatlas:NPA001792

Genes, in cluster order
- ABC84455.1: NigE. predicted role: biosynthetic, additional; domain order oMT
- NigAI (ABC84456.1): modular polyketide synthase. predicted role: biosynthetic; domain order PKS_KS(Hybrid-KS) - PKS_AT - ACP - PKS_KS(Modular-KS) - PKS_AT - PKS_DH - ACP - PKS_Docking_Cterm
- NigAII (ABC84457.1): modular polyketide synthase. predicted role: biosynthetic; domain order PKS_Docking_Nterm - PKS_KS(Modular-KS) - PKS_AT - PKS_DH - PKS_ER - PKS_KR - ACP - PKS_Docking_Cterm
- NigAIII (ABC84458.1): modular polyketide synthase. predicted role: biosynthetic; domain order PKS_Docking_Nterm - PKS_KS(Modular-KS) - PKS_AT - PKS_DH - PKS_KR - ACP - PKS_KS(Modular-KS) - PKS_AT - PKS_DH - PKS_ER - PKS_KR - PKS_PP - PKS_Docking_Cterm
- NigAIV (ABC84459.1): modular polyketide synthase. predicted role: biosynthetic; domain order PKS_Docking_Nterm - PKS_KS(Modular-KS) - PKS_AT - PKS_DH - PKS_KR - ACP - PKS_KS(Modular-KS) - PKS_AT - PKS_DH - PKS_ER - PKS_KR - ACP - PKS_Docking_Cterm
- NigAV (ABC84460.1): modular polyketide synthase. predicted role: biosynthetic; domain order PKS_Docking_Nterm - PKS_KS(Modular-KS) - PKS_AT - PKS_DH - PKS_KR - ACP - PKS_KS(Modular-KS) - PKS_AT - PKS_DH - PKS_ER - PKS_KR - ACP - PKS_Docking_Cterm
- NigAVI (ABC84461.1): modular polyketide synthase. predicted role: biosynthetic; domain order PKS_Docking_Nterm - PKS_KS(Modular-KS) - PKS_AT - PKS_KR - PKS_PP - PKS_Docking_Cterm
- ABC84462.1: NigCII. predicted role: biosynthetic, additional; domains PF00561, Abhydrolase_6
- ABC84463.1: NigD. predicted role: biosynthetic, additional; domains p450
- ABC84464.1: NigAXI. predicted role: biosynthetic, additional; domain order PKS_PP
- ABC84465.1: NigAX. predicted role: biosynthetic; domain order PKS_Docking_Nterm - PKS_KS(Modular-KS) - PKS_KR
- ABC84466.1: NigCI. predicted role: biosynthetic, additional
- ABC84467.1: NigBIII
- ABC84468.1: NigBI
- NigAIX (ABC84469.1): modular polyketide synthase. predicted role: biosynthetic; domain order PKS_Docking_Nterm - PKS_KS(Modular-KS) - PKS_AT - PKS_DH - PKS_KR - ACP - PKS_Docking_Cterm
- NIGAVIII (ABC84470.1): modular polyketide synthase. predicted role: biosynthetic; domain order PKS_Docking_Nterm - PKS_KS(Modular-KS) - PKS_AT - PKS_DH - PKS_ER - PKS_KR - ACP - PKS_Docking_Cterm
- NigAVII (ABC84471.1): modular polyketide synthase. predicted role: biosynthetic; domain order PKS_Docking_Nterm - PKS_KS(Modular-KS) - PKS_AT - PKS_KR - PKS_PP - PKS_KS(Modular-KS) - PKS_AT - PKS_KR - PKS_PP - PKS_KS(Modular-KS) - PKS_AT - PKS_KR - PKS_PP - PKS_Docking_Cterm
- ABC84472.1: unknown

References: doi:10.1016/j.chembiol.2007.05.011, doi:10.7164/antibiotics.41.916, doi:10.1016/j.cbi.2020.109316, doi:10.1039/d0ra05137c